Regulated operon: yvzB
Species: Bacillus subtilis 168
Database: DBTBS 4.1

Genes
Genes Synonyms Direction Genome position Function COG ID
yvzB
- 3609420..3609902 COG1344N

Operon evidence: Northern blotting (approximately 1.0 kb transcript)
Reference: Serizawa M, et al. (2004)

Promoters

No Data

Terminator

Terminator sequence Absolute position Position from stop codon Free energy [kcal/mol] Downstream of
TTACAGCTTGCCGACAGAGTCCATTAACTGGATGTGCCGGCAGGCTTTTTTTGTTACAAT
     >>>>>>>>>>>>>>>>>>     <<<<<<<<<<<<<<<<<
3609348..3609387
33..72
-24.2
yvzB
